Pathway figure: Fatty acid metabolic dysregulation induces hyperuricemia in gout pathogenesis
Paper: Fatty acid metabolism in gouty arthritis: mechanisms to therapeutic targeting. Xueping Zhao, et al. Front Immunol. 2025;16(NA). PMC12571667, F4
Text mining of the figure suggests these Homo sapiens genes: NT5C2, XDH, ABCG2, ACSL1

Caption: Fatty acid metabolic dysregulation induces hyperuricemia in gout pathogenesis. HIF-α, Hypoxia-inducible factor-1α; NT5C2, 5’-nucleotidase II; XDH, xanthine dehydrogenase; ACSL1, acyl - CoA synthetase long chain family member 1; CPT1, Carnitine Palmitoyltransferase 1; (1) FFA sources: high-fat diet, lipolysis of adipose tissue, ab initio fatty acid synthesis; (2) FAO induces HIF-α transcription, nuclear translocation, and promotes uric acid production by the purine salvage pathway (3) FFA promotes GLUT9,URAT1 uric acid reabsorption proteins through pancreatic islet β-cells, and inhibits ABCG2 uric acid excretory proteins to raise uric acid levels
